6Methoxy5Methyl2Polyprenyl14Benzoquinol (cpd22201) in ModelSEED biochemistry

formula C13H17O3R, charge 0; SMILES *C/C(C)=C/Cc1c(C)c(O)cc(OC)c1O

Synonyms: a 6-methoxy-3-methyl-2-all-trans-polyprenyl-1,4-benzoquinol

MetaCyc 6Methoxy5Methyl2Polyprenyl14Benzoquinol

Formed in:
- S-Adenosyl-L-methionine + 2-Methoxy-6-Polyprenyl-14-Benzoquinols <=> S-Adenosyl-homocysteine + H+ + 6Methoxy5Methyl2Polyprenyl14Benzoquinol (rxn22107, EC 2.1.1.201)
Consumed in:
- O2 + 6Methoxy5Methyl2Polyprenyl14Benzoquinol + Donor-H2 <=> H2O + Acceptor + Demethylated-Ubiquinols (rxn46746)